Regulon: LexA regulon
Organism: Pseudomonas syringae pv. tomato str. DC3000
Source: RegPrecise 3
Regulator type: Transcription factor
Regulation mode: repressor
Size: 13 genes in 11 operons
Method: comparative genomics reconstruction; positions are relative to the first gene's start codon
Biological process: SOS response
Effector: DNA damage
Regulator family: LexA
Regulator locus tag: PSPTO3510
Regulog: LexA - Pseudomonadaceae

Regulated operons:
Operon dinG
  Site: ACTGAAAATTTATCCAGC at -48 (score 5.2)
  dinG (PSPTO4120): ATP-dependent helicase DinG/Rad3
Operon yebG
  Site: ACTGTATAAAAACACAGT at -224 (score 5.9)
  yebG (PSPTO1197): SOS regulon DNA damage-inducible protein
Operon recA-recX
  Site: ACTGTTTACTTATACAGG at -67 (score 5.1)
  recA (PSPTO4033): Recombinase A
  recX (PSPTO4032): Regulatory protein RecX
Operon topB
  Site: TCTGTATATCCATACAGA at -87 (score 5.2)
  topB (PSPTO2478): DNA topoisomerase III (EC 5.99.1.2)
Operon umuD
  Site: ACTGTACGTCTATACAGT at -46 (score 5.3)
  umuD (PSPTOA0002): DNA polymerase V, subunit UmuD
Operon PF07867
  Site: ACTGTATGCCCGTACAGC at -37 (score 4.8)
  PF07867 (PSPTO2365): Conserved hypothetical protein
Operon lexA-sulA
  Sites: ACTGTATATAATCCCAGT at -46 (score 5.5); ACTGTATAAAAAGCCAGA at -27 (score 5.7)
  lexA (PSPTO3510): SOS-response repressor and protease LexA (EC 3.4.21.88)
  sulA (PSPTO3511): Cell division inhibitor sulA
Operon recN
  Site: ACTGTATAAATATCCAGA at -40 (score 6)
  recN (PSPTO4507): DNA repair protein RecN
Operon PF04055
  Site: ACTGTACGGATAAACAGT at -34 (score 5.3)
  PF04055 (PSPTO5254): DNA repair photolyase
Operon PF08774
  Site: TCTGTACGGATAACCAGT at -22 (score 4.9)
  PF08774 (PSPTO3272): Hypothetical protein, restriction endonuclease-like VRR-NUC domain
Operon PF07130
  Site: ACTGTATAAAAACACAGT at -224 (score 5.9)
  PF07130 (PSPTO1197): Conserved hypothetical protein
